Reaction: ACE2 + Spike glycoprotein RBD-SD1 <-> Spike glycoprotein RBD-SD1-ACE2 complex (SABIO-RK)

SARS coronavirus: angiotensin-converting enzyme 2 (EC 3.4.17.23), ACE2 (Q9BYF1), S (P59594). Source: Cryo-EM structure of the 2019-nCoV spike in the prefusion conformation (PMID 32075877).
  Spike glycoprotein RBD-SD1 + ACE2 => Spike glycoprotein RBD-SD1-ACE2 complex
SARS-CoV-2: angiotensin-converting enzyme 2 (EC 3.4.17.23), S (P0DTC2), ACE2 (Q9BYF1). Source: Cryo-EM structure of the 2019-nCoV spike in the prefusion conformation (PMID 32075877).
  ACE2 + Spike glycoprotein RBD-SD1 => Spike glycoprotein RBD-SD1-ACE2 complex